Protein: PRL (prolactin)
Species: Homo sapiens
Database: PhosphoSitePlus regulatory sites
Protein type: Cytokine; Motility/polarity/chemotaxis; Secreted; Secreted, signal peptide
UniProt: P01236

Modified sites with a known effect (2):
- S179 phosphorylation: NEIYPVWsGLPSLQM | domain Hormone_1 | function: phosphorylation | process: cell cycle regulation; apoptosis, induced; cell growth, inhibited; transcription, induced; cell motility, inhibited; transcription, inhibited; signaling pathway regulation | note: upregulates p21;  ; upregulates VDR and promotes its nuclear translocation | PMID 12970160; 16103106; 16601282; 16840547; 17911340; 20013077
- S207 phosphorylation: LHCLRRDsHKIDNYL | domain Hormone_1 | function: protein conformation | note: phosphorylated form of prolactin has a higher affinity for heparin | PMID 19555049
